Retinol Metabolism (SMP0000074, PW000164)

Organism: Homo sapiens
Category: Metabolite Pathway / Metabolic

Description
Retinol is part of the vitamin A family, and is known as vitamin A1, and in a dietary context it is a type of preformed vitamin A. As with other preformed vitamin A's, it can be obtained from animal sources, with the highest concentrations coming from animal liver, with other sources being fish and dairy products. Other forms of vitamin A include retinal, its aldehyde form, retinoic acid, its acid form, and reinyl ester, its ester form. Additionally, herbivores and omnivores can obtain provitamin A from things such as alpha-, beta- and gamma-carotene, which can be converted to retinol as needed by the body. Retinol can be used in the body to form retinyl ester via diacylglycerol O-acyltransferase 1 and acyl-CoA wax akcohol acyltransferase 1 which both use acetyl-CoA as a reactant and produce CoA in addition to the retinyl ester. IT can also be produced by lecithin retinol acyltransferase, which uses a phosphatidylcholine molecule, and produces glycerophosphocholine. All of these reactions take place in the endoplasmic reticulum. Retinyl ester can also be converted back to retinol by patatin-like phospholipase domain-containing protein 4 as the enzyme in a reaction that also converts a diacylglycerol to a triacylglycerol. Alternately, retinyl ester can interact with retinoid isomerohydrolase to form 11-cis-retinol. 11-cis-retinol can be converted to retinyl palmitate by either diacylglycerol O-acyltransferase 1 or acyl-CoA wax alcohol acyltransferase 1 in the endoplasmic reticulum, which both add the acetyl group onto 11-cis-retinol, forming CoA as a side product. Alternatively, retinyl palmitate can be formed by lecithin retinol acyltransferase, which takes a molecule of phosphatidylcholine, and produces glycerophosphocholine in addition to the retinyl palmitate. Rhodopsin, a photosensitive protein found in the retina, can be converted to bathorhodopsin, which has previously been known as prelumirhodopsin. This conversion is caused by the absorption of light into the retinal portion of the protein complex, which then isomerizes, forcing the protein to change shape to accomodate this. Bathorhodopsin almost immediately converts to lumirhodopsin, which then converts to metarhodopsin, and at this point, the retinal is in its all-trans configuration. All-trans retinal can also be formed from 11-cis-retinaldehyde, also known as 11-cis-retinal, via dehydrogenase/reductase SDR family member 4 or retinol dehydrogenase 12 in the cell, as well as retinol dehydrogenases 8 and 16, short-chain dehydrogenase/reductase 3 or dehydrogenase/reductase SRD family member 9 in the endoplasmic reticulum. Two molecules of retinal can also be formed from beta-carotene, after its interaction with betabeta-carotene 15,15'-monooxygenase, or from retinol via retinol dehydrogenase 11 in the endoplasmic reticulum. Additionally, 11-cis-retinaldehyde can reversibly form all-trans retinal via interaction with alcohol dehydrogenase 1A. 11-cis-retinaldehyde is also in the conformation found in rhodopsin, and can be used to create more rhodopsin complexes. 11-cis-retinaldehyde can also be converted to 11-cis-retinol by retinol dehydrogenase in the endoplasmic reticulum. Retinol can also isomerize and form 9-cis-retinol, which can then be reversibly oxidized to form 9-cis-retinal by interacting with either retinol dehydrogenase 11 or dehydrogenase/reductase SDR family member 4. 9-cis-retinal can then be further oxidized to 9-cis-retinoic acid by retinal dehydrogenase 1 or 2. 9-cis-retinoic acid can also be formed from the isomerization of all-trans retinoic acid, which in turn is formed by the oxidation of retinol by either of retinal dehydrogenase 1 or 2. All-trans retinoic acid can also be glucuronidated to form retinoyl b-glucuronide, in a reaction catalyzed by a multiprotein chaperone complex including UDP-glucuronosyltransferase 1-1 in the endoplasmic reticulum. Finally, in the endoplasmic reticulum, all-trans-retinoic acid can undergo epoxidation to form all-trans-5,6-epoxyretinoic acid by interaction with a complex of cytochrome P450 proteins, or hydroxylated to either 4-hydroxyretinoic acid or all-trans-18-hydroxyretinoic acid by cytochrome P450 26A1. In one last reqction, 4-hydroxyretinoic acid can be oxidized once again by cytochrome P450 26A1 to form 4-oxo-retinoic acid.

Steps
1. Oxygen + B-Carotene => Retinal; catalyst: Beta,beta-carotene 15,15'-monooxygenase (BCO1); EC 1.14.99.36; in Cytosol
2. Lumirodopsin => Metarodopsin
3. Metarodopsin => Retinal
4. iodopsin => 11-cis-Retinaldehyde
5. 11-cis-Retinaldehyde => Rhodopsin
6. Rhodopsin => Bathorodopsin
7. Bathorodopsin => Lumirodopsin
8. Rhodopsin => iodopsin
9. 11-cis-Retinaldehyde + NADP => Retinal + NADPH; catalyst: Short-chain dehydrogenase/reductase 3 (DHRS3); EC 1.1.1.300; in Cytosol
10. 11-cis-Retinaldehyde => Retinal; catalyst: Retinol dehydrogenase 16 (RDH16); EC 1.1.-.-; in Cytosol
11. 11-cis-Retinaldehyde + NADP => Retinal + NADPH; catalyst: Retinol dehydrogenase 8 (RDH8); EC 1.1.1.300; in Cytosol
12. 11-cis-Retinaldehyde => Retinal; catalyst: Retinol dehydrogenase 12 (RDH12); EC 1.1.1.-; in Cytosol
13. 11-cis-Retinaldehyde + NADP => Retinal + NADPH; catalyst: Dehydrogenase/reductase SDR family member 4 (DHRS4); EC 1.1.1.184; in Cytosol
14. NAD + 11-cis-Retinaldehyde => Retinal + NADH; catalyst: Alcohol dehydrogenase 1A (ADH1A); EC 1.1.1.1; in Cytosol
15. 11-cis-Retinaldehyde => Retinal; catalyst: Dehydrogenase/reductase SDR family member 9 (DHRS9); EC 1.1.-.-; in Cytosol
16. 11-cis-Retinaldehyde + NADP => 11-cis-Retinol + NADPH; catalyst: Retinol dehydrogenase 11 (RDH11); EC 1.1.1.300; in Cytosol
17. PC(24:1(15Z)/15:0) + 11-cis-Retinol => Glycerophosphocholine + Retinyl palmitate; catalyst: Lecithin retinol acyltransferase (LRAT); EC 2.3.1.135; in Cytosol
18. 11-cis-Retinol + Acetyl-CoA => Coenzyme A + Retinyl palmitate; catalyst: Acyl-CoA wax alcohol acyltransferase 1 (AWAT1); EC 2.3.1.75; in Cytosol
19. 11-cis-Retinol + Acetyl-CoA => Coenzyme A + Retinyl palmitate; catalyst: Diacylglycerol O-acyltransferase 1 (DGAT1); in Cytosol
20. all-trans-Retinoic acid => all-trans-5,6-Epoxyretinoic acid; catalyst: Cytochrome P450 (CYP2A7, CYP2B6, CYP3A43, CYP2A6, CYP2A13, CYP3A7, CYP3A4, CYP3A5); EC 1.14.13.-; in Cytosol
21. all-trans-Retinoic acid => all-trans-18-Hydroxyretinoic acid; catalyst: Cytochrome P450 26A1 (CYP26A1); EC 1.14.-.-; in Cytosol
22. all-trans-Retinoic acid => 4-Hydroxyretinoic acid; catalyst: Cytochrome P450 26A1 (CYP26A1); EC 1.14.-.-; in Cytosol
23. 4-Hydroxyretinoic acid => 4-oxo-Retinoic acid; catalyst: Cytochrome P450 26A1 (CYP26A1); EC 1.14.-.-; in Cytosol
24. Vitamin A + Reduced acceptor => All-trans-13,14-dihydroretinol + Acceptor; catalyst: All-trans-retinol 13,14-reductase (RETSAT); EC 1.3.99.23; in Cytosol
25. all-trans-Retinoic acid + Reduced acceptor => Retinoyl b-glucuronide + Acceptor; catalyst: UDP-glucuronosyltransferase 1-1 (HSPA5, DNAJB11, PPIB, SDF2L1, PDIA4, PDIA2, UGT1A1, ERP29, HYOU1, HSP90B1, PDIA6); EC 5.3.4.1; in Cytosol
26. all-trans-Retinoic acid => 9-cis-Retinoic acid; in Cytosol
27. Vitamin A => 4-Oxoretinol; catalyst: Cytochrome P450 26A1 (CYP26A1); EC 1.14.-.-; in Cytosol
28. NAD + Vitamin A + Water => all-trans-Retinoic acid + NADH; catalyst: Retinal dehydrogenase 1 (ALDH1A1); EC 1.2.1.36; in Cytosol
29. NAD + Vitamin A + Water => all-trans-Retinoic acid + NADH; catalyst: Retinal dehydrogenase 2 (ALDH1A2); EC 1.2.1.36; in Cytosol
30. NAD + 9-cis-Retinal + Water => 9-cis-Retinoic acid + NADH; catalyst: Retinal dehydrogenase 2 (ALDH1A2); EC 1.2.1.36; in Cytosol
31. Vitamin A => 9-cis-Retinol; in Cytosol
32. NADP + 9-cis-Retinol <=> 9-cis-Retinal + NADPH; catalyst: Retinol dehydrogenase 11 (RDH11); EC 1.1.1.300; in Cytosol
33. NAD + 9-cis-Retinal + Water => 9-cis-Retinoic acid + NADH; catalyst: Retinal dehydrogenase 1 (ALDH1A1); EC 1.2.1.36; in Cytosol
34. NADP + 9-cis-Retinol <=> 9-cis-Retinal + NADPH; catalyst: Dehydrogenase/reductase SDR family member 4 (DHRS4); EC 1.1.1.184; in Cytosol
35. NADP + 9-cis-Retinol => 9-cis-Retinal + NADPH; catalyst: Retinol dehydrogenase 11 (RDH11); EC 1.1.1.300; in Cytosol
36. Vitamin A + NADP => Retinal + NADPH; catalyst: Retinol dehydrogenase 11 (RDH11); EC 1.1.1.300; in Cytosol
37. DG(16:1(9Z)/22:0/0:0) + Retinyl ester => Vitamin A + TG(16:1(9Z)/22:0/16:1(9Z)); catalyst: Patatin-like phospholipase domain-containing protein 4 (PNPLA4); EC 3.1.1.3; in Cytosol
38. Vitamin A + PC(24:1(15Z)/15:0) => Glycerophosphocholine + Retinyl ester; catalyst: Lecithin retinol acyltransferase (LRAT); EC 2.3.1.135; in Cytosol
39. Retinyl ester + Water => 11-cis-Retinol + Fatty Acid; catalyst: Retinoid isomerohydrolase (RPE65); EC 3.1.1.64; in Cytosol
40. Vitamin A + Acetyl-CoA => Coenzyme A + Retinyl ester; catalyst: Diacylglycerol O-acyltransferase 1 (DGAT1); in Cytosol
41. Vitamin A + Acetyl-CoA => Coenzyme A + Retinyl ester; catalyst: Acyl-CoA wax alcohol acyltransferase 1 (AWAT1); EC 2.3.1.75; in Cytosol

Proteins
UDP-glucuronosyltransferase 1-1 (UGT1A1, P22309); Diacylglycerol O-acyltransferase 1 (DGAT1, O75907); Retinoid isomerohydrolase (RPE65, Q16518); Retinal dehydrogenase 2 (ALDH1A2, O94788); Cytochrome P450 26A1 (CYP26A1, O43174); Lecithin retinol acyltransferase (LRAT, O95237); Cytochrome P450 3A43 (CYP3A43, Q9HB55); Acyl-CoA wax alcohol acyltransferase 1 (AWAT1, Q58HT5); Cytochrome P450 2A13 (CYP2A13, Q16696); Cytochrome P450 3A7 (CYP3A7, P24462); Cytochrome P450 3A4 (CYP3A4, P08684); Cytochrome P450 2B6 (CYP2B6, P20813); Cytochrome P450 3A5 (CYP3A5, P20815); Alcohol dehydrogenase 1A (ADH1A, P07327); Cytochrome P450 2A6 (CYP2A6, P11509); Beta,beta-carotene 15,15'-monooxygenase (BCO1, Q9HAY6); All-trans-retinol 13,14-reductase (RETSAT, Q6NUM9); Cytochrome P450 2A7 (CYP2A7, P20853); Retinol dehydrogenase 8 (RDH8, Q9NYR8); Retinol dehydrogenase 11 (RDH11, Q8TC12); Retinol dehydrogenase 12 (RDH12, Q96NR8); DnaJ homolog subfamily B member 11 (DNAJB11, Q9UBS4); HSP90B1 protein (HSP90B1, Q96GW1); Stromal cell-derived factor 2-like protein 1 (SDF2L1, Q9HCN8); Endoplasmic reticulum resident protein 29 (ERP29, P30040); Protein disulfide-isomerase A4 (PDIA4, P13667); Protein disulfide-isomerase A6 (PDIA6, Q15084); Peptidyl-prolyl cis-trans isomerase B (PPIB, P23284); HYOU1 protein (HYOU1, Q6IN67); Protein disulfide-isomerase A2 (PDIA2, Q13087); 78 kDa glucose-regulated protein (HSPA5, P11021); Dehydrogenase/reductase SDR family member 4 (DHRS4, Q9BTZ2); Dehydrogenase/reductase SDR family member 9 (DHRS9, Q9BPW9); Patatin-like phospholipase domain-containing protein 4 (PNPLA4, P41247); Short-chain dehydrogenase/reductase 3 (DHRS3, O75911); Retinal dehydrogenase 1 (ALDH1A1, P00352); Retinol dehydrogenase 16 (RDH16, O75452)

Metabolites
11-cis-Retinaldehyde; 11-cis-Retinol; 4-Hydroxyretinoic acid; 4-Oxoretinol; 4-oxo-Retinoic acid; 9-cis-Retinal; 9-cis-Retinoic acid; 9-cis-Retinol; Acceptor; Acetyl-CoA; All-trans-13,14-dihydroretinol; B-Carotene; Bathorodopsin; Coenzyme A; DG(16:1(9Z)/22:0/0:0); Fatty Acid; Glycerophosphocholine; Lumirodopsin; Metarodopsin; NAD; NADH; NADP; NADPH; Oxygen; PC(24:1(15Z)/15:0); Reduced acceptor; Retinal; Retinoyl b-glucuronide; Retinyl ester; Retinyl palmitate; Rhodopsin; TG(16:1(9Z)/22:0/16:1(9Z)); Vitamin A; Water; all-trans-18-Hydroxyretinoic acid; all-trans-5,6-Epoxyretinoic acid; all-trans-Retinoic acid; iodopsin

References
PMID 1654334, PMID 447713, PMID 24962881, PMID 8760808, PMID 27830502, PMID 1924551, PMID 29567832, PMID 15355969, PMID 3013304